Organism: Dictyostelium discoideum (Social amoeba)

Sub-pathway: D-glucuronate from myo-inositol
Step 1 of 1: Inositol oxygenase, gene miox, UniProt Q54GH4, EC 1.13.99.1
  myo-inositol + O2 = D-glucuronate + H2O + H(+) [RHEA:23696]
  Cofactors: Fe cation
  Location: Cytoplasm

Pathway: myo-inositol degradation into D-glucuronate (polyol metabolism) in Dictyostelium discoideum (Social amoeba).
